# Gerrardine
KEGG compound C10147

[Properties]
* Formula: C11H19NO2S4
* Exact mass: 325.0299
* Mol weight: 325.5341

[Cross-references]
* CAS: 14022-19-6
* PubChem: 12333
* ChEBI: 5339
* KNApSAcK: C00002041
* 3DMET: B03585
* NIKKAJI: J13.324H
